Atp5mc1 (MGI:MGI:107653)
GO-CAM causal activity model. Organism: Mus musculus.

Other statements:
- Atp5mc1 (located in mitochondrial inner membrane) [PMID 12865426]
- Atp5mc1 (located in mitochondrion (part of brain)) [PMID 14651853]
- Atp5mc1 (located in mitochondrion (part of liver)) [PMID 14651853]
- Atp5mc1 (located in mitochondrion (part of metanephros)) [PMID 14651853]
- Atp5mc1 (located in mitochondrion) [PMID 18614015]